A drug group

This drug group is Resorcinol.
KEGG drug group DG00438

Members:
- D00133  Resorcinol (USP); Resorcin (JAN)  <JP>
- D02393  Resorcinol monoacetate (USP)

Comment:
- ATC code: D10AX02 S01AX06
